Secondary metabolite biosynthesis in Penicillium nalgiovense

Class: Secondary metabolite biosynthesis

Member: Non-reducing polyketide synthase nvgA, gene ngvA, UniProt A0A1V6YVI6, EC 2.3.1.-
  holo-[ACP] + 6 malonyl-CoA + acetyl-CoA + 6 H(+) => 3,5,7,9,11,13-hexaoxotetradecanoyl-[ACP] + 6 CO2 + 7 CoA [RHEA:64484] PMID:33957045
  Cofactors: pantetheine 4'-phosphate
  Evidence for the pathway: experimental (PMID:33957045)
Member: Thioesterase ngvB, gene ngvB, UniProt A0A1V6YVH0, EC 3.1.2.-
  3,5,7,9,11,13-hexaoxotetradecanoyl-[ACP] => dehydrocitreoisocoumarin + holo-[ACP] + H2O [RHEA:64492] PMID:33957045
  Cofactors: Zn(2+)
  Function: Thioesterase; part of the gene cluster that mediates the biosynthesis of dichlorodiaporthin (PubMed:33957045). The non-reducing polyketide synthase ngvA performs the condensation of one acetyl-CoA starter unit with 6 malonyl-CoA units to produce dihydrocitreoisocoumarin. As ngvA lacks a releasing domain, the thioesterase ngvB is necessary to break the thioester bond and release dihydrocitreoisocoumarin from ngvA (PubMed:33957045). The short chain dehydrogenase ngvC, the halogenase ngvE and the O-methyltransferase ngvF then act simultaneously, resulting in the formation of dichlorodiaporthin. NgvE catalyzes the dichlorination of dehydrocitreoisocoumarin, the short chain dehydrogenase ngvC is site-selective toward the C10 ketone for dihydrocitreoisocoumarin reduction and the methyltransferase ngvF performs 6-O methylation to produce final dichlorodiaporthin (PubMed:33957045).
  Evidence for the pathway: experimental (PMID:33957045)
Member: Short chain dehydrogenase ngvC, gene ngvC, UniProt A0A1V6YW20, EC 1.1.1.-
  Function: Short chain dehydrogenase; part of the gene cluster that mediates the biosynthesis of dichlorodiaporthin (PubMed:33957045). Within the pathway, ngvC is involved in the transformation of dihydrocitreoisocoumarin into dichlorodiaporthin. More specifically, it catalyzes the oxidation of the C10 ketone of dihydrocitreoisocoumarin (PubMed:33957045). The non-reducing polyketide synthase ngvA performs the condensation of one acetyl-CoA starter unit with 6 malonyl-CoA units to produce dihydrocitreoisocoumarin. As ngvA lacks a releasing domain, the thioesterase ngvB is necessary to break the thioester bond and release dihydrocitreoisocoumarin from ngvA (PubMed:33957045). The short chain dehydrogenase ngvC, the halogenase ngvE and the O-methyltransferase ngvF then act simultaneously, resulting in the formation of dichlorodiaporthin. NgvE catalyzes the dichlorination of dehydrocitreoisocoumarin, the short chain dehydrogenase ngvC is site-selective toward the C10 ketone for dihydrocitreoisocoumarin reduction and the methyltransferase ngvF performs 6-O methylation to produce final dichlorodiaporthin (PubMed:33957045).
  Evidence for the pathway: experimental (PMID:33957045)
